Type: synthetic organic

Targets:
- mGlu4 receptor [Grm4] (allosteric modulator, positive; pEC50 6.5; rat; PMID 22088953)
- mGlu4 receptor [GRM4] (allosteric modulator, positive; pEC50 6.0; human; PMID 22088953)

Ligand: VU0364770